# Xenon Xe 127 (USP)
KEGG drug D06338
Also called: Xenon, isotope of mass 127

## Properties
Formula: Xe
Exact mass: 126.9052
Mol weight: 131.29

## Efficacy
Diagnostic aid, Medical gases, Radioactive agent

## Classification
Anatomical Therapeutic Chemical (ATC) classification > V VARIOUS > V04 DIAGNOSTIC AGENTS > V04C OTHER DIAGNOSTIC AGENTS > V04CX Other diagnostic agents > V04CX12 Xenon
Anatomical Therapeutic Chemical (ATC) classification > V VARIOUS > V09 DIAGNOSTIC RADIOPHARMACEUTICALS > V09E RESPIRATORY SYSTEM > V09EX Other respiratory system diagnostic radiopharmaceuticals > V09EX02 Xenon (127Xe) gas

## Comment
ATC code: V04CX12 V09EX02
Chemical structure group: DG00799
Product (DG00799): D01901<JP> D06339<US> D12496<US>

## Cross-references
CAS: 13994-19-9
PubChem: 47207995
